ARHGAP39: pathway-derived functional interactions
Reactome functional interaction network. Organism: Homo sapiens.

ARHGAP39 acts on [catalysis] CDC42, RAC1.
ARHGAP39 is functionally linked, without direction, to [same complex, shared input] ROBO1, SLIT2.